MNXR168008: oryzalexin D synthase

Reaction: reduced [NADPH--hemoprotein reductase] (MNXM1090405) + ent-sandaracopimaradien-3beta-ol (MNXM145668) + O2 (MNXM735438) = oxidized [NADPH--hemoprotein reductase] (MNXM1090406) + oryzalexin D (MNXM146211) + H2O (WATER)
Not balanced or not checked.
EC numbers: 1.14.14.123 (oryzalexin D synthase)

The same reaction in each source database:
- Rhea 41472: ent-sandaracopimaradien-3beta-ol + reduced [NADPH--hemoprotein reductase] + O2 = oryzalexin D + oxidized [NADPH--hemoprotein reductase] + H2O + H(+)
